Chlorhexidine (INN)
KEGG drug D07668
Also called: Dentisept [veterinary] (TN); Merfen-incolore (TN)

[Properties]
Formula: C22H30Cl2N10
Exact mass: 504.2032
Mol weight: 505.44

[Efficacy]
Antiseptic, Disinfectant, Cell membrane function inhibitor

[Targets]
Lipopolysaccharide
Lipoteichoic acid

[Classification]
Anatomical Therapeutic Chemical (ATC) classification > A ALIMENTARY TRACT AND METABOLISM > A01 STOMATOLOGICAL PREPARATIONS > A01A STOMATOLOGICAL PREPARATIONS > A01AB Antiinfectives and antiseptics for local oral treatment > A01AB03 Chlorhexidine
Anatomical Therapeutic Chemical (ATC) classification > B BLOOD AND BLOOD FORMING ORGANS > B05 BLOOD SUBSTITUTES AND PERFUSION SOLUTIONS > B05C IRRIGATING SOLUTIONS > B05CA Antiinfectives > B05CA02 Chlorhexidine
Anatomical Therapeutic Chemical (ATC) classification > D DERMATOLOGICALS > D08 ANTISEPTICS AND DISINFECTANTS > D08A ANTISEPTICS AND DISINFECTANTS > D08AC Biguanides and amidines > D08AC02 Chlorhexidine
Anatomical Therapeutic Chemical (ATC) classification > D DERMATOLOGICALS > D09 MEDICATED DRESSINGS > D09A MEDICATED DRESSINGS > D09AA Medicated dressings with antiinfectives > D09AA12 Chlorhexidine
Anatomical Therapeutic Chemical (ATC) classification > R RESPIRATORY SYSTEM > R02 THROAT PREPARATIONS > R02A THROAT PREPARATIONS > R02AA Antiseptics > R02AA05 Chlorhexidine
Anatomical Therapeutic Chemical (ATC) classification > S SENSORY ORGANS > S01 OPHTHALMOLOGICALS > S01A ANTIINFECTIVES > S01AX Other antiinfectives > S01AX09 Chlorhexidine
Anatomical Therapeutic Chemical (ATC) classification > S SENSORY ORGANS > S02 OTOLOGICALS > S02A ANTIINFECTIVES > S02AA Antiinfectives > S02AA09 Chlorhexidine
Anatomical Therapeutic Chemical (ATC) classification > S SENSORY ORGANS > S03 OPHTHALMOLOGICAL AND OTOLOGICAL PREPARATIONS > S03A ANTIINFECTIVES > S03AA Antiinfectives > S03AA04 Chlorhexidine
Risk category of Japanese OTC drugs > Second-class OTC drugs > Inorganic and organic chemicals > Chlorhexidine

[Comment]
Biguanide
Same as: C06902
ATC code: A01AB03 B05CA02 D08AC02 D09AA12 R02AA05 S01AX09 S02AA09 S03AA04
Chemical structure group: DG00001
Product (DG00001): D00858<JP/US>

[Cross-references]
CAS: 55-56-1
PubChem: 51091970
ChEBI: 3614
PDB-CCD: XC9[PDBj]
LigandBox: D07668
J-GLOBAL: J4.561F
